Kinetic measurements of one enzymatic reaction
Burkholderia cepacia: With reduced flavin or flavoprotein as one donor, and incorporation of one atom of oxygen (EC 1.14.14), tftD (O87009). Source: Characterization of chlorophenol 4-monooxygenase (TftD) and NADH:FAD oxidoreductase (TftC) of Burkholderia cepacia AC1100 (PMID 19915006).
  - forward direction; cofactor FADH2

Reaction: 2 NADH + H+ + O2 + 2,4,5-Trichlorophenol <-> Cl- + 2 NAD+ + OH- + 2,5-Dichlorohydroquinone (SABIO-RK)